Organism: Dictyostelium discoideum
Source: Gene Ontology annotations (dictyBase)

Repressed targets (1):
- erkB (Q54QB1), ERK subfamily protein kinase: target of protein kinase inhibitor activity, mutant phenotype, PMID 9020088; target of protein kinase regulator activity, mutant phenotype, during or as part of cellular response to cAMP, PMID 8670837

Protein: rasD
Regulator gene: DDB_G0292996, Ras GTPase
